Col1a1|Col2a1|Col3a1|Col5a1|Col11a1
Organism: Mus musculus

Receptors in cell-cell communication lists:
Itga11+Itgb1: listed by Baccin 2020; ecm ligand; curators' verdict: correct; PMID 16988024
Itga2+Itgb1: listed by Baccin 2020; ecm ligand; curators' verdict: correct; PMID 16988024